BCL7C (Homo sapiens): relations recorded in Comparative Toxicogenomics Database
This database curates links between chemicals and genes. Its gene-to-gene pairs are inferred by rule, often only because both genes are linked to the same chemical, so the cited papers may not show a direct effect.

BCL7C has its expression controlled by PPARA [PMID 19710929].
BCL7C is affected by CGP 52608 [PMID 28238834]; FR900359 [PMID 37730182]; N(alpha)-methyl-L-tryptophan [PMID 31054353]; aristolochic acid A [PMID 33212167]; benzo[a]pyrene [PMID 27901495, 32234424]; benzo[e]pyrene [PMID 30157460]; bisphenol A [PMID 25181051, 30903817]; caffeine [PMID 35688186]; cisplatin [PMID 27594783]; coumarin [PMID 35688186]; cyclosporin A [PMID 25562108]; diazinon [PMID 22964155]; doxorubicin [PMID 29803840]; hydrogen peroxide [PMID 18951874]; methapyrilene [PMID 30157460]; methylarsonous acid [PMID 24625837]; pirinixic acid [PMID 19710929]; potassium dichromate [PMID 23718831]; sunitinib [PMID 31533062]; theophylline [PMID 18951874]; valproic acid [PMID 29154799].
BCL7C is in a complex with RORA.